dapansutrile
Rattus norvegicus, Comparative Toxicogenomics Database, MeSH C000627877

Interactions in context:
- dapansutrile inhibits the reaction [IL1B protein results in decreased expression of COL2A1 protein] (PMID 36508695)
- dapansutrile inhibits the reaction [IL1B protein results in decreased expression of IL10 mRNA] (PMID 36508695)
- dapansutrile inhibits the reaction [IL1B protein results in decreased expression of SOX9 protein] (PMID 36508695)
- dapansutrile inhibits the reaction [IL1B protein results in increased expression of MMP13 mRNA] (PMID 36508695)
- dapansutrile inhibits the reaction [IL1B protein results in increased expression of MMP13 protein] (PMID 36508695)
- dapansutrile inhibits the reaction [IL1B protein results in increased expression of MMP3 mRNA] (PMID 36508695)
- dapansutrile inhibits the reaction [IL1B protein results in increased expression of MMP3 protein] (PMID 36508695)
- dapansutrile inhibits the reaction [IL1B protein results in increased expression of MMP9 mRNA] (PMID 36508695)
- dapansutrile inhibits the reaction [IL1B protein results in increased expression of MMP9 protein] (PMID 36508695)
- dapansutrile inhibits the reaction [IL1B protein results in increased expression of NOS2 mRNA] (PMID 36508695)
- dapansutrile inhibits the reaction [IL1B protein results in increased expression of PTGS2 mRNA] (PMID 36508695)
- dapansutrile inhibits the reaction [IL1B protein results in increased phosphorylation of MAPK1 protein] (PMID 36508695)
- dapansutrile inhibits the reaction [IL1B protein results in increased phosphorylation of MAPK3 protein] (PMID 36508695)
